Pathway figure: Core metabolic network of the chloroplast
Paper: Editing and synthetic engineering of chloroplast genomes. Jinqiu Fu, et al. Plant Commun. 2026 Mar 09;7(3). PMC12983252, F3

Caption: Core metabolic network of the chloroplast.Carbon assimilation and the photosynthetic electron transport chain provide the primary energy (e.g., ATP) and carbon skeletons for metabolism. Key precursor molecules—including 3-phosphoglyceric acid (PGA), glyceraldehyde-3-phosphate (G3P), and erythrose-4-phosphate (E4P)—are channeled into three major biosynthetic pathways: fatty acid synthesis, the methylerythritol phosphate (MEP) pathway, and the shikimate pathway. The MEP pathway, in particular, supplies the essential precursors (IPP/DMAPP) for the heterologous synthesis of high-value products such as artemisinin, taxadiene, and astaxanthin. PEP, phosphoenolpyruvic acid; RuBP, ribulose-1,5-bisphosphate; IPP, isopentenyl pyrophosphate; DMAPP, dimethylallyl pyrophosphate; NADPH, nicotinamide adenine dinucleotide phosphate
